GntR regulon
Vibrio harveyi ATCC BAA-1116, RegPrecise 3

Biological process: Gluconate utilization
Effector: Gluconate
Regulator family: LacI
Regulator locus tag: VIBHAR_00507
Regulog: GntR - Vibrionales
Regulator type: Transcription factor
Regulation mode: repressor
Size: 5 genes in 3 operons
Method: comparative genomics reconstruction; positions are relative to the first gene's start codon

Regulated operons:
- gntU-eda. Sites: TCATGTTATCGGTAACATGT at -80 (score 6.5); ACATGTTACCGGTAACTAAA at -66 (score 5.9). Genes: gntU (VIBHAR_00514): Low-affinity gluconate transporter; eda (VIBHAR_00515): 2-keto-3-deoxygluconate 6-phosphate aldolase (EC 4.1.2.14).
- gntK-edd. Sites: TTTAGTTACCGGTAACATGT at -106 (score 5.9); ACATGTTACCGATAACATGA at -92 (score 6.5). Genes: gntK (VIBHAR_00513): Thermoresistant gluconokinase (EC 2.7.1.12); edd (VIBHAR_00512): 6-phosphogluconate dehydratase (EC 4.2.1.12).
- gntR. Site: TAATGTTACTAGTAACATTA at -38 (score 5.9). Genes: gntR (VIBHAR_00507): Gluconate utilization transcriptional regulator GntR, LacI family.
